Regulon: NDT80 regulon
Species: Candida parapsilosis CDC317
Database: YEASTRACT+
Systematic name: CPAR2_213640
Targets: 14 genes: 0 with DNA binding evidence, 14 with expression evidence, 0 with both
Sign: positive means that the factor raises the gene's expression

RT-PCR - wt vs TF mutant (indirect evidence; PMID 28196695). Strain CDC317. Condition: YPD growth, 30ºC. Genes positively regulated (6):
ERG3, CPAR2_109890, ERG6, ERG4, ERG25, ERG11

RT-PCR - wt vs TF mutant (indirect evidence; PMID 28196695). Strain CDC317. Condition: YPD 30.C. Genes positively regulated (6):
ERG3, ERG2, ERG6, ERG4, ERG25, ERG11

RT-qPCR (WT vs TF mutant) (indirect evidence; PMID 28196695). Strain BC014. Condition: YPD medium at 30.C until reaching an OD600 ranging between 0.6 and 0.12. Genes positively regulated (1):
ERG3

RT-qPCR (WT vs TF mutant) (indirect evidence; PMID 28196695). Strain BC014. Condition: YPD medium at 30.C until reaching an OD600 ranging between 0.6 and 0.11. Genes positively regulated (1):
ERG2

RT-qPCR (WT vs TF mutant) (indirect evidence; PMID 28196695). Strain BC014. Condition: YPD medium at 30.C until reaching an OD600 ranging between 0.6 and 0.10. Genes positively regulated (1):
ERG6

RT-qPCR (WT vs TF mutant) (indirect evidence; PMID 28196695). Strain BC014. Condition: YPD medium at 30.C until reaching an OD600 ranging between 0.6 and 0.13. Genes positively regulated (1):
ERG4

RT-qPCR (WT vs TF mutant) (indirect evidence; PMID 28196695). Strain BC014. Condition: YPD medium at 30.C until reaching an OD600 ranging between 0.6 and 0.9. Genes positively regulated (1):
ERG25

RT-qPCR (WT vs TF mutant) (indirect evidence; PMID 28196695). Strain BC014. Condition: YPD medium at 30.C until reaching an OD600 ranging between 0.6 and 0.8. Genes positively regulated (1):
ERG11

RT-qPCR (WT vs TF mutant) (indirect evidence; PMID 33538224). Strain BC014. Condition: YPD broth medium 30.C, 180 rpm. Genes negatively regulated (7):
BCR1, CPAR2_204370, ALS7, CPAR2_501400, CPAR2_603440, CPAR2_800090, CPAR2_803820
